Organism: Homo sapiens
Source: CollecTRI2
Regulator class: other regulator or complex
Content: signed links from curated resources and from text mining of abstracts (ExTRI2); counts in brackets are statements of an increase or a decrease

Repressed targets (1):
- ABCB1 (ATP binding cassette subfamily B member 1): GOA

Regulator: ABCC2 (ATP binding cassette subfamily C member 2)
